Curated chemical-gene interactions, Comparative Toxicogenomics Database
Organism: Salmo salar

Effects on cell and tissue processes:
- [chlorpyrifos-methyl affects fatty acid metabolic process] which affects the abundance of the compound, in Hepatocytes, Cells, Cultured (PMID 32373476)
- [[chlorpyrifos-methyl co-treated with pirimiphos methyl co-treated with nonylphenol] affects fatty acid metabolic process] which affects the abundance of the compound, in Hepatocytes, Cells, Cultured (PMID 32373476)

Compound: Fatty Acids, Nonesterified (MeSH D005230)
